EC 1.3.99.14: cyclohexanone dehydrogenase

Class: Oxidoreductases (EC 1.-.-.-) > Acting on the CH-CH group of donors (EC 1.3.-.-) > With other acceptors (EC 1.3.99.-)
Reaction catalysed:
- cyclohexanone + A = cyclohex-2-enone + AH2
Rhea reactions: cyclohexanone + A = cyclohex-2-enone + AH2 (RHEA:21780)
Comments:
- 2,6-dichloroindophenol can act as acceptor.
- The corresponding ketones of cyclopentane and cycloheptane cannot act as donors.
